Pathway: lipid IV(A) biosynthesis
Organism: Vesicomyosocius okutanii subsp. Calyptogena okutanii (strain HA)

Class: Glycolipid biosynthesis

Sub-pathway: lipid IV(A) from (3R)-3-hydroxytetradecanoyl-[acyl-carrier-protein] and UDP-N-acetyl-alpha-D-glucosamine
Step 2 of 6: UDP-3-O-acyl-N-acetylglucosamine deacetylase, gene lpxC (COSY_0410), UniProt A5CWY8, EC 3.5.1.108
  a UDP-3-O-[(3R)-3-hydroxyacyl]-N-acetyl-alpha-D-glucosamine + H2O = a UDP-3-O-[(3R)-3-hydroxyacyl]-alpha-D-glucosamine + acetate [RHEA:67816]
  Cofactors: Zn(2+)
  Evidence for the pathway: by sequence model
Step 6 of 6: Tetraacyldisaccharide 4'-kinase, gene lpxK (COSY_0768), UniProt A5CVZ9, EC 2.7.1.130
  a lipid A disaccharide + ATP = a lipid IVA + ADP + H(+) [RHEA:67840]
  Function: Transfers the gamma-phosphate of ATP to the 4'-position of a tetraacyldisaccharide 1-phosphate intermediate (termed DS-1-P) to form tetraacyldisaccharide 1,4'-bis-phosphate (lipid IVA).
  Evidence for the pathway: by sequence model
